Peptide metabolism in Homo sapiens
Subsystem of Human-GEM, a genome-scale metabolic model of Homo sapiens. It holds 251 reactions and 6 genes.

1. Hydrolysis of Alanylalanine (MAR06861)
   H2O + D-alanyl-D-alanine => 2 alanine  (cytosol)
   Genes: CNDP2
   Evidence: PMID 6993048, 4652039, 4919261, 20178671, 12473676
   MetaNetX MNXR95674

2. Hydrolysis of Glycylycine (MAR06898), EC 3.4.13.-
   H2O + Glycyl-Glycine => 2 glycine  (cytosol)
   Genes: CNDP2 or CNDP1
   Evidence: PMID 6993048, 4652039, 4919261, 20178671, 12473676
   MetaNetX MNXR100345

3. Hydrolysis of Glycylsarcosine (MAR06915), EC 3.4.13.-
   H2O + Glycylsarcosine => glycine + sarcosine  (cytosol)
   Genes: TPP1
   Evidence: PMID 6746633, 4778946, 7171621, 3293467
   MetaNetX MNXR100361

4. Hydrolysis of Leucylleucine (MAR07149), EC 3.4.11.-
   H2O + Leucylleucine => 2 leucine  (cytosol)
   Genes: LAP3
   Evidence: PMID 1908238, 1931152
   MetaNetX MNXR191131

5. Hydrolysis of L-Prolinylglycine (MAR07193), EC 3.4.13.-
   H2O + L-Prolinylglycine => glycine + proline  (cytosol)
   Genes: PEPD
   Evidence: PMID 15552267
   Rhea 28799; MetaNetX MNXR152982

6. Hydrolysis of Leucylglycine (MAR08979)
   H2O + Leucyl-Glycine => glycine + leucine  (cytosol)
   MetaNetX MNXR191129
   Note: most probable reaction. added during gap filling.

7. Hydrolysis of AlaArgCys (MAR10981)
   2 H2O + Alanyl-Arginyl-Cysteine => alanine + arginine + cysteine  (cytosol)
   MetaNetX MNXR154522

8. Hydrolysis of ArgAlaAla (MAR10987)
   arginine + D-alanyl-D-alanine => H2O + Arginyl-Alanyl-Alanine  (cytosol)
   MetaNetX MNXR154704

9. Hydrolysis of ArgGlyGly (MAR10997)
   arginine + Glycyl-Glycine => H2O + Arginyl-Glycyl-Glycine  (cytosol)
   MetaNetX MNXR154726

10. Hydrolysis of AlaArgGly (MAR10982)
   2 H2O + Alanyl-Arginyl-Glycine => alanine + arginine + glycine  (cytosol)
   MetaNetX MNXR154524

11. Hydrolysis of AlaAsnLeu (MAR10983)
   2 H2O + Alanyl-Asparaginyl-Leucine => alanine + asparagine + leucine  (cytosol)
   MetaNetX MNXR154526

12. Hydrolysis of AlaGlyLys (MAR10984)
   2 H2O + Alanyl-Glycyl-Lysine => alanine + glycine + lysine  (cytosol)
   MetaNetX MNXR154532

13. Hydrolysis of AlaHisAla (MAR10985)
   2 H2O + Alanyl-Histidyl-Alanine => 2 alanine + histidine  (cytosol)
   MetaNetX MNXR154535

14. Hydrolysis of AlaLysThr (MAR10986)
   2 H2O + Alanyl-Lysine-Threonine => alanine + lysine + threonine  (cytosol)
   MetaNetX MNXR154543

15. Hydrolysis of ArgAlaPhe (MAR10988)
   2 H2O + Arginyl-Alanine-Phenylalanine => alanine + arginine + phenylalanine  (cytosol)
   MetaNetX MNXR154706

16. Hydrolysis of ArgAlaThr (MAR10989)
   2 H2O + Arginyl-Alanyl-Threonine => alanine + arginine + threonine  (cytosol)
   MetaNetX MNXR154708

17. Hydrolysis of ArgArg (MAR10990)
   H2O + Arginyl-Arginine => 2 arginine  (cytosol)
   MetaNetX MNXR154714

18. Hydrolysis of ArgArgLys (MAR10991)
   2 H2O + Arginyl-Arginyl-Lysine => 2 arginine + lysine  (cytosol)
   MetaNetX MNXR154710

19. Hydrolysis of ArgArgMet (MAR10992)
   2 H2O + Arginyl-Arginyl-Metheonine => 2 arginine + methionine  (cytosol)
   MetaNetX MNXR154712

20. Hydrolysis of ArgCysGly (MAR10993)
   2 H2O + Arginyl-Cystinyl-Glycine => arginine + cysteine + glycine  (cytosol)
   MetaNetX MNXR154717

21. Hydrolysis of ArgCysSer (MAR10994)
   2 H2O + Arginyl-Cystinyl-Serine => arginine + cysteine + serine  (cytosol)
   MetaNetX MNXR154719

22. Hydrolysis of ArgGluGlu (MAR10995)
   2 H2O + Arginyl-Glutamyl-Glutamate => arginine + 2 glutamate  (cytosol)
   MetaNetX MNXR154722

23. Hydrolysis of ArgGluPro (MAR10996)
   2 H2O + Arginyl-Glutamyl-Proline => arginine + glutamate + proline  (cytosol)
   MetaNetX MNXR154724

24. Hydrolysis of ArgHisThr (MAR10998)
   2 H2O + Arginyl-Histidyl-Threonine => arginine + histidine + threonine  (cytosol)
   MetaNetX MNXR154728

25. Hydrolysis of ArgLeuPhe (MAR10999)
   2 H2O + Arginyl-Leucyl-Phenylalanine => arginine + leucine + phenylalanine  (cytosol)
   MetaNetX MNXR154730

26. Hydrolysis of ArgLysAsp (MAR11000)
   2 H2O + Arginyl-Lysyl-Aspartate => arginine + aspartate + lysine  (cytosol)
   MetaNetX MNXR154732

27. Hydrolysis of ArgPheArg (MAR11001)
   2 H2O + Arginyl-Phenylalanine-Arginine => 2 arginine + phenylalanine  (cytosol)
   MetaNetX MNXR154737

28. Hydrolysis of ArgProMet (MAR11002)
   2 H2O + Arginyl-Prolyl-Methionine => arginine + methionine + proline  (cytosol)
   MetaNetX MNXR154739

29. Hydrolysis of ArgProThr (MAR11003)
   2 H2O + Arginyl-Prolyl-Threonine => arginine + proline + threonine  (cytosol)
   MetaNetX MNXR154741

30. Hydrolysis of ArgSerSer (MAR11004)
   2 H2O + Arginyl-Seryl-Serine => arginine + 2 serine  (cytosol)
   MetaNetX MNXR154743

31. Hydrolysis of ArgTyrVal (MAR11005)
   2 H2O + Arginyl-Tyrosyl-Valine => arginine + tyrosine + valine  (cytosol)
   MetaNetX MNXR154746

32. Hydrolysis of ArgValCys (MAR11006)
   2 H2O + Arginyl-Valyl-Cysteine => arginine + cysteine + valine  (cytosol)
   MetaNetX MNXR154748

33. Hydrolysis of ArgValTrp (MAR11007)
   2 H2O + Arginyl-Valyl-Tryptophan => arginine + tryptophan + valine  (cytosol)
   MetaNetX MNXR154750

34. Hydrolysis of TrpGlyLeu (MAR11177)
   tryptophan + Glycylleucine => H2O + Tryptophanyl-Glycyl-Leucine  (cytosol)
   MetaNetX MNXR163063

35. Hydrolysis of TrpGlyPhe (MAR11178)
   tryptophan + Glycyl-Phenylalanine => H2O + Tryptophanyl-Glycyl-Phenylalanine  (cytosol)
   MetaNetX MNXR163065

36. Hydrolysis of TrpProGly (MAR11188)
   tryptophan + L-Prolinylglycine => H2O + Tryptophanyl-Prolyl-Glycine  (cytosol)
   MetaNetX MNXR163085

37. Hydrolysis of AsnAsnArg (MAR11008)
   2 H2O + Asparaginyl-Asparaginyl-Arginine => arginine + 2 asparagine  (cytosol)
   MetaNetX MNXR154760

38. Hydrolysis of AsnCysCys (MAR11009)
   2 H2O + Asparaginyl-Cysteinyl-Cysteine => asparagine + 2 cysteine  (cytosol)
   MetaNetX MNXR154763

39. Hydrolysis of AsnMetPro (MAR11010)
   2 H2O + Asparaginyl-Methionyl-Proline => asparagine + methionine + proline  (cytosol)
   MetaNetX MNXR154765

40. Hydrolysis of AsnPheAsp (MAR11011)
   2 H2O + Asparaginyl-Phenylalanyl-Aspartate => asparagine + aspartate + phenylalanine  (cytosol)
   MetaNetX MNXR154769

41. Hydrolysis of AsnPheCys (MAR11012)
   2 H2O + Asparaginyl-Phenylalanyl-Cysteine => asparagine + cysteine + phenylalanine  (cytosol)
   MetaNetX MNXR154771

42. Hydrolysis of AsnTyrGly (MAR11013)
   2 H2O + Asparaginyl-Tyrosyl-Glycine => asparagine + glycine + tyrosine  (cytosol)
   MetaNetX MNXR154776

43. Hydrolysis of AsnTyrPhe (MAR11014)
   2 H2O + Asparaginyl-Tyrosyl-Phenylalanine => asparagine + phenylalanine + tyrosine  (cytosol)
   MetaNetX MNXR154778

44. Hydrolysis of AsnTyrThr (MAR11015)
   2 H2O + Asparaginyl-Tyrosyl-Threonine => asparagine + threonine + tyrosine  (cytosol)
   MetaNetX MNXR154780

45. Hydrolysis of AspAlaArg (MAR11016)
   2 H2O + Aspartyl-Alanyl-Arginine => alanine + arginine + aspartate  (cytosol)
   MetaNetX MNXR154785

46. Hydrolysis of AspAsnGlu (MAR11017)
   2 H2O + Aspartyl-Asparaginyl-Glutamate => asparagine + aspartate + glutamate  (cytosol)
   MetaNetX MNXR154787

47. Hydrolysis of AspGlu (MAR11018)
   H2O + Aspartyl-Glutamate => aspartate + glutamate  (cytosol)
   MetaNetX MNXR154794

48. Hydrolysis of AspGluPro (MAR11019)
   2 H2O + Aspartyl-Glutamyl-Proline => aspartate + glutamate + proline  (cytosol)
   MetaNetX MNXR154790

49. Hydrolysis of AspGluTrp (MAR11020)
   2 H2O + Aspartyl-Glutamyl-Tryptophan => aspartate + glutamate + tryptophan  (cytosol)
   MetaNetX MNXR154792

50. Hydrolysis of AspHisCys (MAR11021)
   2 H2O + Aspartyl-Histidyl-Cysteine => aspartate + cysteine + histidine  (cytosol)
   MetaNetX MNXR154796

51. Hydrolysis of AspHisPro (MAR11022)
   2 H2O + Aspartyl-Histidyl-Proline => aspartate + histidine + proline  (cytosol)
   MetaNetX MNXR154798

52. Hydrolysis of AspLysGlu (MAR11023)
   2 H2O + Aspartyl-Lysyl-Glutamate => aspartate + glutamate + lysine  (cytosol)
   MetaNetX MNXR154800

53. Hydrolysis of AspLysHis (MAR11024)
   2 H2O + Aspartyl-Lysyl-Histidine => aspartate + histidine + lysine  (cytosol)
   MetaNetX MNXR154802

54. Hydrolysis of AspMetAsp (MAR11025)
   2 H2O + Aspartyl-Methionyl-Aspartate => 2 aspartate + methionine  (cytosol)
   MetaNetX MNXR154804

55. Hydrolysis of AspProLys (MAR11026)
   2 H2O + Aspartyl-Prolyl-Lysine => aspartate + lysine + proline  (cytosol)
   MetaNetX MNXR154807

56. Hydrolysis of AspValAsn (MAR11027)
   2 H2O + Aspartyl-Valyl-Asparagine => asparagine + aspartate + valine  (cytosol)
   MetaNetX MNXR154814

57. Hydrolysis of CysAsnMet (MAR11028)
   2 H2O + Cystyl-Asparaginyl-Methionine => asparagine + cysteine + methionine  (cytosol)
   MetaNetX MNXR155425

58. Hydrolysis of CysAspPhe (MAR11029)
   2 H2O + Cystyl-Aspartyl-Phenylalanine => aspartate + cysteine + phenylalanine  (cytosol)
   MetaNetX MNXR155427

59. Hydrolysis of CysCys (MAR11030)
   H2O + Cystyl-Cysteine => 2 cysteine  (cytosol)
   MetaNetX MNXR155430

60. Hydrolysis of CysGlnMet (MAR11031)
   2 H2O + Cystyl-Glutaminyl-Methionine => cysteine + glutamine + methionine  (cytosol)
   MetaNetX MNXR155433

61. Hydrolysis of CysGluHis (MAR11032)
   2 H2O + Cystyl-Glutamyl-Histidine => cysteine + glutamate + histidine  (cytosol)
   MetaNetX MNXR155435

62. Hydrolysis of CysGluTrp (MAR11033)
   2 H2O + Cystyl-Glutamyl-Tryptophan => cysteine + glutamate + tryptophan  (cytosol)
   MetaNetX MNXR155437

63. Hydrolysis of CysLeuThr (MAR11034)
   2 H2O + Cystyl-Leucyl-Threonine => cysteine + leucine + threonine  (cytosol)
   MetaNetX MNXR155441

64. Hydrolysis of CysSerMet (MAR11035)
   2 H2O + Cystyl-Seryl-Methionine => cysteine + methionine + serine  (cytosol)
   MetaNetX MNXR155447

65. Hydrolysis of CysTyrAsn (MAR11036)
   2 H2O + Cystyl-Tyrosyl-Asparagine => asparagine + cysteine + tyrosine  (cytosol)
   MetaNetX MNXR155453

66. Hydrolysis of GlnAsnGln (MAR11037)
   2 H2O + Glutaminyl-Asparaginyl-Glutamine => asparagine + 2 glutamine  (cytosol)
   MetaNetX MNXR157779

67. Hydrolysis of GlnHisHis (MAR11038)
   2 H2O + Glutaminyl-Histidyl-Histidine => glutamine + 2 histidine  (cytosol)
   MetaNetX MNXR157782

68. Hydrolysis of GlnHisLys (MAR11039)
   2 H2O + Glutaminyl-Histidyl-Lysine => glutamine + histidine + lysine  (cytosol)
   MetaNetX MNXR157784

69. Hydrolysis of GlnLysLys (MAR11040)
   2 H2O + Glutaminyl-Lysyl-Lysine => glutamine + 2 lysine  (cytosol)
   MetaNetX MNXR157786

70. Hydrolysis of GlnLysTrp (MAR11041)
   2 H2O + Glutaminyl-Lysyl-Tryptophan => glutamine + lysine + tryptophan  (cytosol)
   MetaNetX MNXR157788

71. Hydrolysis of GlnProGlu (MAR11042)
   2 H2O + Glutaminyl-Prolyl-Glutamate => glutamate + glutamine + proline  (cytosol)
   MetaNetX MNXR157790

72. Hydrolysis of GlnTrpGlu (MAR11043)
   2 H2O + Glutaminyl-Tryptophanyl-Glutamate => glutamate + glutamine + tryptophan  (cytosol)
   MetaNetX MNXR157795

73. Hydrolysis of GlnTyrLeu (MAR11044)
   2 H2O + Glutaminyl-Tyrosyl-Leucine => glutamine + leucine + tyrosine  (cytosol)
   MetaNetX MNXR157798

74. Hydrolysis of GluArgLeu (MAR11045)
   2 H2O + Glutamyl-Arginyl-Leucine => arginine + glutamate + leucine  (cytosol)
   MetaNetX MNXR157802

75. Hydrolysis of GluAsnLeu (MAR11046)
   2 H2O + Glutamyl-Asparaginyl-Leucine => asparagine + glutamate + leucine  (cytosol)
   MetaNetX MNXR157804

76. Hydrolysis of GluGlu (MAR11047)
   H2O + Glutamyl-Glutamate => 2 glutamate  (cytosol)
   MetaNetX MNXR157817

77. Hydrolysis of GluIleLys (MAR11048)
   2 H2O + Glutamyl-Isoleucyl-Lysine => glutamate + isoleucine + lysine  (cytosol)
   MetaNetX MNXR157819

78. Hydrolysis of GluLeu (MAR11049)
   H2O + Glutamyl-Leucine => glutamate + leucine  (cytosol)
   MetaNetX MNXR157823

79. Hydrolysis of GluMet (MAR11050)
   H2O + Glutamyl-Methionine => glutamate + methionine  (cytosol)
   MetaNetX MNXR157827

80. Hydrolysis of GluMetHis (MAR11051)
   2 H2O + Glutamyl-Methioninyl-Histidine => glutamate + histidine + methionine  (cytosol)
   MetaNetX MNXR157825

81. Hydrolysis of GluThr (MAR11052)
   H2O + Glutamyl-Threonine => glutamate + threonine  (cytosol)
   MetaNetX MNXR157838

82. Hydrolysis of GluThrLys (MAR11053)
   2 H2O + Glutamyl-Threonyl-Lysine => glutamate + lysine + threonine  (cytosol)
   MetaNetX MNXR157836

83. Hydrolysis of GluTrpAla (MAR11054)
   2 H2O + Glutamyl-Tryptophanyl-Alanine => alanine + glutamate + tryptophan  (cytosol)
   MetaNetX MNXR157840

84. Hydrolysis of GlyHisAsn (MAR11055)
   2 H2O + Glycyl-Histidyl-Asparagine => asparagine + glycine + histidine  (cytosol)
   MetaNetX MNXR157868

85. Hydrolysis of GlyHisLys (MAR11056)
   2 H2O + Glycyl-Histidyl-Lysine => glycine + histidine + lysine  (cytosol)
   MetaNetX MNXR157870

86. Hydrolysis of GlyLysCys (MAR11057)
   2 H2O + Glycyl-Lysyl-Cysteine => cysteine + glycine + lysine  (cytosol)
   MetaNetX MNXR157874

87. Hydrolysis of GlyLysPhe (MAR11058)
   2 H2O + Glycyl-Lysyl-Phenylalanine => glycine + lysine + phenylalanine  (cytosol)
   MetaNetX MNXR157876

88. Hydrolysis of GlyTyrLys (MAR11059)
   2 H2O + Glycyl-Tyrosyl-Lysine => glycine + lysine + tyrosine  (cytosol)
   MetaNetX MNXR157887

89. Hydrolysis of GlyValHis (MAR11060)
   2 H2O + Glycyl-Valyl-Histidine => glycine + histidine + valine  (cytosol)
   MetaNetX MNXR157890

90. Hydrolysis of HisArgCys (MAR11061)
   2 H2O + Histidyl-Arginyl-Cysteine => arginine + cysteine + histidine  (cytosol)
   MetaNetX MNXR158183

91. Hydrolysis of HisArgSer (MAR11062)
   2 H2O + Histidyl-Arginyl-Serine => arginine + histidine + serine  (cytosol)
   MetaNetX MNXR158185

92. Hydrolysis of HisAsp (MAR11063)
   H2O + Histidyl-Aspartate => aspartate + histidine  (cytosol)
   MetaNetX MNXR158187

93. Hydrolysis of HisCysCys (MAR11064)
   2 H2O + Histidyl-Cystyl-Cysteine => 2 cysteine + histidine  (cytosol)
   MetaNetX MNXR158189

94. Hydrolysis of HisGlnAla (MAR11065)
   2 H2O + Histidyl-Glutaminyl-Alanine => alanine + glutamine + histidine  (cytosol)
   MetaNetX MNXR158193

95. Hydrolysis of HisGlu (MAR11066)
   H2O + Histidyl-Glutamate => glutamate + histidine  (cytosol)
   MetaNetX MNXR158197

96. Hydrolysis of HisGluGln (MAR11067)
   2 H2O + Histidyl-Glutamyl-Glutamine => glutamate + glutamine + histidine  (cytosol)
   MetaNetX MNXR158195

97. Hydrolysis of HisGlyLys (MAR11068)
   2 H2O + Histidyl-Glycyl-Lysine => glycine + histidine + lysine  (cytosol)
   MetaNetX MNXR158199

98. Hydrolysis of HisHisLys (MAR11069)
   2 H2O + Histidyl-Histidyl-Lysine => 2 histidine + lysine  (cytosol)
   MetaNetX MNXR158202

99. Hydrolysis of HisLysAla (MAR11070)
   2 H2O + Histidyl-Lysyl-Alanine => alanine + histidine + lysine  (cytosol)
   MetaNetX MNXR158205

100. Hydrolysis of HisLysGlu (MAR11071)
   2 H2O + Histidyl-Lysyl-Glutamate => glutamate + histidine + lysine  (cytosol)
   MetaNetX MNXR158207

101. Hydrolysis of HisLysIle (MAR11072)
   2 H2O + Histidyl-Lysyl-Isoleucine => histidine + isoleucine + lysine  (cytosol)
   MetaNetX MNXR158209

102. Hydrolysis of HisLysThr (MAR11073)
   2 H2O + Histidyl-Lysyl-Threonine => histidine + lysine + threonine  (cytosol)
   MetaNetX MNXR158211

103. Hydrolysis of HisLysVal (MAR11074)
   2 H2O + Histidyl-Lysyl-Valine => histidine + lysine + valine  (cytosol)
   MetaNetX MNXR158213

104. Hydrolysis of HisMet (MAR11075)
   H2O + Histidyl-Methionine => histidine + methionine  (cytosol)
   MetaNetX MNXR158217

105. Hydrolysis of HisMetGln (MAR11076)
   2 H2O + Histidyl-Methionyl-Glutamine => glutamine + histidine + methionine  (cytosol)
   MetaNetX MNXR158215

106. Hydrolysis of HisPheArg (MAR11077)
   2 H2O + Histidyl-Phenylalanyl-Arginine => arginine + histidine + phenylalanine  (cytosol)
   MetaNetX MNXR158219

107. Hydrolysis of HisProLys (MAR11078)
   2 H2O + Histidyl-Prolyl-Lysine => histidine + lysine + proline  (cytosol)
   MetaNetX MNXR158221

108. Hydrolysis of HisTrpHis (MAR11079)
   2 H2O + Histidyl-Tryptophanyl-Histidine => 2 histidine + tryptophan  (cytosol)
   MetaNetX MNXR158230

109. Hydrolysis of IleArgIle (MAR11080)
   2 H2O + Isoleucyl-Arginyl-Isoleucine => arginine + 2 isoleucine  (cytosol)
   MetaNetX MNXR158981

110. Hydrolysis of IleAsnHis (MAR11081)
   2 H2O + Isoleucyl-Asparaginyl-Histidine => asparagine + histidine + isoleucine  (cytosol)
   MetaNetX MNXR158983

111. Hydrolysis of IleAsp (MAR11082)
   H2O + Isolecyl-Aspartate => aspartate + isoleucine  (cytosol)
   MetaNetX MNXR158985

112. Hydrolysis of IleGlnGlu (MAR11083)
   2 H2O + Isolecyl-Glutaminyl-Glutamate => glutamate + glutamine + isoleucine  (cytosol)
   MetaNetX MNXR158988

113. Hydrolysis of IleGlyArg (MAR11084)
   2 H2O + Isolecyl-Glycyl-Arginine => arginine + glycine + isoleucine  (cytosol)
   MetaNetX MNXR158990

114. Hydrolysis of IleProLys (MAR11085)
   2 H2O + Isolecyl-Prolyl-Lysine => isoleucine + lysine + proline  (cytosol)
   MetaNetX MNXR158992

115. Hydrolysis of IleSerArg (MAR11086)
   2 H2O + Isolecyl-Seryl-Arginine => arginine + isoleucine + serine  (cytosol)
   MetaNetX MNXR158994

116. Hydrolysis of IleTrpTyr (MAR11087)
   2 H2O + Isolecyl-Tryptophanyl-Tyrosine => isoleucine + tryptophan + tyrosine  (cytosol)
   MetaNetX MNXR158996

117. Hydrolysis of LeuAlaArg (MAR11088)
   2 H2O + Leucyl-Alanyl-Arginine => alanine + arginine + leucine  (cytosol)
   MetaNetX MNXR159158

118. Hydrolysis of LeuAsnAsp (MAR11089)
   2 H2O + Leucyl-Asparaginyl-Aspartate => asparagine + aspartate + leucine  (cytosol)
   MetaNetX MNXR159160

119. Hydrolysis of LeuAspLys (MAR11090)
   2 H2O + Leucyl-Aspartyl-Lysine => aspartate + leucine + lysine  (cytosol)
   MetaNetX MNXR159162

120. Hydrolysis of LeuLeuTrp (MAR11091)
   2 H2O + Leucyl-Leucyl-Tryptophan => 2 leucine + tryptophan  (cytosol)
   MetaNetX MNXR159167

121. Hydrolysis of LeuPro (MAR11092)
   H2O + Leucyl-Proline => leucine + proline  (cytosol)
   MetaNetX MNXR130242

122. Hydrolysis of LeuProArg (MAR11093)
   2 H2O + Leucyl-Prolyl-Arginine => arginine + leucine + proline  (cytosol)
   MetaNetX MNXR159170

123. Hydrolysis of LeuSerTrp (MAR11094)
   2 H2O + Leucyl-Seryl-Tryptophan => leucine + serine + tryptophan  (cytosol)
   MetaNetX MNXR159174

124. Hydrolysis of LeuTrp (MAR11095)
   H2O + Leucyl-Tryptophan => leucine + tryptophan  (cytosol)
   MetaNetX MNXR159178

125. Hydrolysis of LeuTrpArg (MAR11096)
   2 H2O + Leucyl-Tryptophanyl-Arginine => arginine + leucine + tryptophan  (cytosol)
   MetaNetX MNXR159176

126. Hydrolysis of LeuTyrTyr (MAR11097)
   2 H2O + Leucyl-Tyrosyl-Tyrosine => leucine + 2 tyrosine  (cytosol)
   MetaNetX MNXR159180

127. Hydrolysis of LeuVal (MAR11098)
   H2O + Leucyl-Valine => leucine + valine  (cytosol)
   MetaNetX MNXR159182

128. Hydrolysis of LysArgLeu (MAR11099)
   2 H2O + Lysyl-Arginyl-Leucine => arginine + leucine + lysine  (cytosol)
   MetaNetX MNXR159486

129. Hydrolysis of LysCysHis (MAR11100)
   2 H2O + Lysyl-Cysteinyl-Histidine => cysteine + histidine + lysine  (cytosol)
   MetaNetX MNXR159488

130. Hydrolysis of LysGlnPhe (MAR11101)
   2 H2O + Lysyl-Glutaminyl-Phenylalanine => glutamine + lysine + phenylalanine  (cytosol)
   MetaNetX MNXR159490

131. Hydrolysis of LysGluGlu (MAR11102)
   2 H2O + Lysyl-Glutamyl-Glutamate => 2 glutamate + lysine  (cytosol)
   MetaNetX MNXR159492

132. Hydrolysis of LysLysLys (MAR11103)
   2 H2O + Lysyl-Lysyl-Lysine => 3 lysine  (cytosol)
   MetaNetX MNXR159495

133. Hydrolysis of LysPheIle (MAR11104)
   2 H2O + Lysyl-Phenylalanyl-Isoleucine => isoleucine + lysine + phenylalanine  (cytosol)
   MetaNetX MNXR159497

134. Hydrolysis of LysTrpArg (MAR11105)
   2 H2O + Lysyl-Tryptophanyl-Arginine => arginine + lysine + tryptophan  (cytosol)
   MetaNetX MNXR159502

135. Hydrolysis of LysTyrIle (MAR11106)
   2 H2O + Lysyl-Tyrosyl-Isoleucine => isoleucine + lysine + tyrosine  (cytosol)
   MetaNetX MNXR159504

136. Hydrolysis of LysValPhe (MAR11107)
   2 H2O + Lysyl-Valyl-Phenylalanine => lysine + phenylalanine + valine  (cytosol)
   MetaNetX MNXR159506

137. Hydrolysis of LysValTrp (MAR11108)
   2 H2O + Lysyl-Valyl-Tryptophan => lysine + tryptophan + valine  (cytosol)
   MetaNetX MNXR159508

138. Hydrolysis of MetArgLeu (MAR11109)
   2 H2O + Methionyl-Arginyl-Leucine => arginine + leucine + methionine  (cytosol)
   MetaNetX MNXR159585

139. Hydrolysis of MetAsnTyr (MAR11110)
   2 H2O + Methionyl-Asparaginyl-Tyrosine => asparagine + methionine + tyrosine  (cytosol)
   MetaNetX MNXR159587

140. Hydrolysis of MetGlnTyr (MAR11111)
   2 H2O + Methionyl-Glutaminyl-Tyrosine => glutamine + methionine + tyrosine  (cytosol)
   MetaNetX MNXR159593

141. Hydrolysis of MetGlyArg (MAR11112)
   2 H2O + Methionyl-Glycyl-Arginine => arginine + glycine + methionine  (cytosol)
   MetaNetX MNXR159595

142. Hydrolysis of MetHisLys (MAR11113)
   2 H2O + Methionyl-Histidyl-Lysine => histidine + lysine + methionine  (cytosol)
   MetaNetX MNXR159597

143. Hydrolysis of MetMetIle (MAR11114)
   2 H2O + Methionyl-Methionyl-Isoleucine => isoleucine + 2 methionine  (cytosol)
   MetaNetX MNXR159600

144. Hydrolysis of MetPheArg (MAR11115)
   2 H2O + Methionyl-Phenylalanyl-Arginine => arginine + methionine + phenylalanine  (cytosol)
   MetaNetX MNXR159603

145. Hydrolysis of MetTrpPhe (MAR11116)
   2 H2O + Methionyl-Tryptophanyl-Phenylalanine => methionine + phenylalanine + tryptophan  (cytosol)
   MetaNetX MNXR159605

146. Hydrolysis of PheAsnMet (MAR11117)
   2 H2O + Phenylalanyl-Asparaginyl-Methionine => asparagine + methionine + phenylalanine  (cytosol)
   MetaNetX MNXR160638

147. Hydrolysis of PheAsp (MAR11118)
   H2O + Phenylalanyl-Aspartate => aspartate + phenylalanine  (cytosol)
   MetaNetX MNXR160640

148. Hydrolysis of PheGlnPhe (MAR11119)
   2 H2O + Phenylalanyl-Glutaminyl-Phenylalanine => glutamine + 2 phenylalanine  (cytosol)
   MetaNetX MNXR160643

149. Hydrolysis of PheLeu (MAR11120)
   H2O + Phenylalanyl-Leucine => leucine + phenylalanine  (cytosol)
   MetaNetX MNXR160650

150. Hydrolysis of PheLeuAsp (MAR11121)
   2 H2O + Phenylalanyl-Leucyl-Aspartate => aspartate + leucine + phenylalanine  (cytosol)
   MetaNetX MNXR160646

151. Hydrolysis of PheLeuHis (MAR11122)
   2 H2O + Phenylalanyl-Leucyl-Histidine => histidine + leucine + phenylalanine  (cytosol)
   MetaNetX MNXR160648

152. Hydrolysis of PheLysAla (MAR11123)
   2 H2O + Phenylalanyl-Lysyl-Alanine => alanine + lysine + phenylalanine  (cytosol)
   MetaNetX MNXR160652

153. Hydrolysis of PheLysPro (MAR11124)
   2 H2O + Phenylalanyl-Lysyl-Proline => lysine + phenylalanine + proline  (cytosol)
   MetaNetX MNXR160654

154. Hydrolysis of PhePhe (MAR11125)
   H2O + Phenylalanyl-Phenylalanine => 2 phenylalanine  (cytosol)
   MetaNetX MNXR133728

155. Hydrolysis of PhePheAsn (MAR11126)
   2 H2O + Phenylalanyl-Phenylalaninyl-Asparagine => asparagine + 2 phenylalanine  (cytosol)
   MetaNetX MNXR160658

156. Hydrolysis of PhePheThr (MAR11127)
   2 H2O + Phenylalanyl-Phenylalaninyl-Threonine => 2 phenylalanine + threonine  (cytosol)
   MetaNetX MNXR160660

157. Hydrolysis of PheProArg (MAR11128)
   2 H2O + Phenylalanyl-Prolyl-Arginine => arginine + phenylalanine + proline  (cytosol)
   MetaNetX MNXR160663

158. Hydrolysis of PheSerTrp (MAR11129)
   2 H2O + Phenylalanyl-Seryl-Tryptophan => phenylalanine + serine + tryptophan  (cytosol)
   MetaNetX MNXR160666

159. Hydrolysis of PheThrLys (MAR11130)
   2 H2O + Phenylalanyl-Threonyl-Lysine => lysine + phenylalanine + threonine  (cytosol)
   MetaNetX MNXR160670

160. Hydrolysis of PheTrpLeu (MAR11131)
   2 H2O + Phenylalanyl-Tryptophanyl-Leucine => leucine + phenylalanine + tryptophan  (cytosol)
   MetaNetX MNXR160672

161. Hydrolysis of PheTyr (MAR11132)
   H2O + Phenylalanyl-Tyrosine => phenylalanine + tyrosine  (cytosol)
   MetaNetX MNXR160678

162. Hydrolysis of PheTyrGln (MAR11133)
   2 H2O + Phenylalanyl-Tyrosinyl-Glutamine => glutamine + phenylalanine + tyrosine  (cytosol)
   MetaNetX MNXR160674

163. Hydrolysis of PheTyrLys (MAR11134)
   2 H2O + Phenylalanyl-Tyrosinyl-Lysine => lysine + phenylalanine + tyrosine  (cytosol)
   MetaNetX MNXR160676

164. Hydrolysis of ProArgAsp (MAR11135)
   2 H2O + Prolyl-Arginyl-Aspartate => arginine + aspartate + proline  (cytosol)
   MetaNetX MNXR162326

165. Hydrolysis of ProArgCys (MAR11136)
   2 H2O + Prolyl-Arginyl-Cysteine => arginine + cysteine + proline  (cytosol)
   MetaNetX MNXR162328

166. Hydrolysis of ProAsnCys (MAR11137)
   2 H2O + Prolyl-Asparaginyl-Cysteine => asparagine + cysteine + proline  (cytosol)
   MetaNetX MNXR162330

167. Hydrolysis of ProCys (MAR11138)
   H2O + Prolyl-Cysteine => cysteine + proline  (cytosol)
   MetaNetX MNXR162332

168. Hydrolysis of ProGlnPro (MAR11139)
   2 H2O + Prolyl-Glutaminyl-Proline => glutamine + 2 proline  (cytosol)
   MetaNetX MNXR162338

169. Hydrolysis of ProGluLys (MAR11140)
   2 H2O + Prolyl-Glutamatsyl-Lysine => glutamate + lysine + proline  (cytosol)
   MetaNetX MNXR162340

170. Hydrolysis of ProHis (MAR11141)
   H2O + Prolyl-Histidine => histidine + proline  (cytosol)
   MetaNetX MNXR162345

171. Hydrolysis of ProHisTyr (MAR11142)
   2 H2O + Prolyl-Histidyl-Tyrosine => histidine + proline + tyrosine  (cytosol)
   MetaNetX MNXR162343

172. Hydrolysis of ProLeuArg (MAR11143)
   2 H2O + Prolyl-Leucyl-Arginine => arginine + leucine + proline  (cytosol)
   MetaNetX MNXR162347

173. Hydrolysis of ProLysPro (MAR11144)
   2 H2O + Prolyl-Lysyl-Proline => lysine + 2 proline  (cytosol)
   MetaNetX MNXR162349

174. Hydrolysis of ProPhe (MAR11145)
   H2O + Prolyl-Phenylalanine => phenylalanine + proline  (cytosol)
   MetaNetX MNXR129854

175. Hydrolysis of ProProArg (MAR11146)
   2 H2O + Prolyl-Prolyl-Arginine => arginine + 2 proline  (cytosol)
   MetaNetX MNXR162353

176. Hydrolysis of ProProPro (MAR11147)
   2 H2O + Prolyl-Prolyl-Proline => 3 proline  (cytosol)
   MetaNetX MNXR162355

177. Hydrolysis of ProTrpLys (MAR11148)
   2 H2O + Prolyl-Tryptophanyl-Lysine => lysine + proline + tryptophan  (cytosol)
   MetaNetX MNXR162362

178. Hydrolysis of ProTrpThr (MAR11149)
   2 H2O + Prolyl-Tryptophanyl-Threonine => proline + threonine + tryptophan  (cytosol)
   MetaNetX MNXR162364

179. Hydrolysis of ProValGln (MAR11150)
   2 H2O + Prolyl-Valyl-Glutamine => glutamine + proline + valine  (cytosol)
   MetaNetX MNXR162369

180. Hydrolysis of SerArgAla (MAR11151)
   2 H2O + Seryl-Arginyl-Alanine => alanine + arginine + serine  (cytosol)
   MetaNetX MNXR162645

181. Hydrolysis of SerArgTrp (MAR11152)
   2 H2O + Seryl-Arginyl-Tryptophan => arginine + serine + tryptophan  (cytosol)
   MetaNetX MNXR162647

182. Hydrolysis of SerCysArg (MAR11153)
   2 H2O + Seryl-Cysteinyl-Arginine => arginine + cysteine + serine  (cytosol)
   MetaNetX MNXR162650

183. Hydrolysis of SerGlyGlu (MAR11154)
   2 H2O + Seryl-Glycyl-Glutamate => glutamate + glycine + serine  (cytosol)
   MetaNetX MNXR162654

184. Hydrolysis of SerLysHis (MAR11155)
   2 H2O + Seryl-Lysyl-Histidine => histidine + lysine + serine  (cytosol)
   MetaNetX MNXR162657

185. Hydrolysis of SerPheLys (MAR11156)
   2 H2O + Seryl-Phenylalanyl-Lysine => lysine + phenylalanine + serine  (cytosol)
   MetaNetX MNXR162659

186. Hydrolysis of SerTrpHis (MAR11157)
   2 H2O + Seryl-Tryptophanyl-Histidine => histidine + serine + tryptophan  (cytosol)
   MetaNetX MNXR162661

187. Hydrolysis of ThrArgTyr (MAR11158)
   2 H2O + Threonyl-Arginyl-Tyrosine => arginine + threonine + tyrosine  (cytosol)
   MetaNetX MNXR162966

188. Hydrolysis of ThrAsnTyr (MAR11159)
   2 H2O + Threonyl-Asparaginyl-Tyrosine => asparagine + threonine + tyrosine  (cytosol)
   MetaNetX MNXR162968

189. Hydrolysis of ThrGlnGlu (MAR11160)
   2 H2O + Threonyl-Glutaminyl-Glutamate => glutamate + glutamine + threonine  (cytosol)
   MetaNetX MNXR162972

190. Hydrolysis of ThrGlnTyr (MAR11161)
   2 H2O + Threonyl-Glutaminyl-Tyrosine => glutamine + threonine + tyrosine  (cytosol)
   MetaNetX MNXR162974

191. Hydrolysis of ThrHisHis (MAR11162)
   2 H2O + Threonyl-Histidinyl-Histidine => 2 histidine + threonine  (cytosol)
   MetaNetX MNXR162976

192. Hydrolysis of ThrIleArg (MAR11163)
   2 H2O + Threonyl-Isoleucyl-Arginine => arginine + isoleucine + threonine  (cytosol)
   MetaNetX MNXR162978

193. Hydrolysis of ThrMetArg (MAR11164)
   2 H2O + Threonyl-Methionyl-Arginine => arginine + methionine + threonine  (cytosol)
   MetaNetX MNXR162980

194. Hydrolysis of ThrPheArg (MAR11165)
   2 H2O + Threonyl-Phenylalanyl-Arginine => arginine + phenylalanine + threonine  (cytosol)
   MetaNetX MNXR162983

195. Hydrolysis of ThrSerArg (MAR11166)
   2 H2O + Threonyl-Seryl-Arginine => arginine + serine + threonine  (cytosol)
   MetaNetX MNXR162985

196. Hydrolysis of ThrThrArg (MAR11167)
   2 H2O + Threonyl-Threonyl-Arginine => arginine + 2 threonine  (cytosol)
   MetaNetX MNXR162987

197. Hydrolysis of ThrTyrMet (MAR11168)
   2 H2O + Threonyl-Tyrosyl-Methionine => methionine + threonine + tyrosine  (cytosol)
   MetaNetX MNXR162989

198. Hydrolysis of TrpAlaPro (MAR11169)
   2 H2O + Tryptophanyl-Alanyl-Proline => alanine + proline + tryptophan  (cytosol)
   MetaNetX MNXR163042

199. Hydrolysis of TrpArgAla (MAR11170)
   2 H2O + Tryptophanyl-Arginyl-Alanine => alanine + arginine + tryptophan  (cytosol)

200. Hydrolysis of TrpAspAsp (MAR11171)
   2 H2O + Tryptophanyl-Aspartyl-Aspartate => 2 aspartate + tryptophan  (cytosol)
   MetaNetX MNXR163046

201. Hydrolysis of TrpGlnGln (MAR11172)
   2 H2O + Tryptophanyl-Glutaminyl-Glutamine => 2 glutamine + tryptophan  (cytosol)

202. Hydrolysis of TrpGluGly (MAR11173)
   2 H2O + Tryptophanyl-Glutamyl-Glycine => glutamate + glycine + tryptophan  (cytosol)
   MetaNetX MNXR163053

203. Hydrolysis of TrpGluLeu (MAR11174)
   2 H2O + Tryptophanyl-Glutamyl-Leucine => glutamate + leucine + tryptophan  (cytosol)
   MetaNetX MNXR163055

204. Hydrolysis of TrpGluPro (MAR11175)
   2 H2O + Tryptophanyl-Glutamyl-Proline => glutamate + proline + tryptophan  (cytosol)
   MetaNetX MNXR163057

205. Hydrolysis of TrpGluTyr (MAR11176)
   2 H2O + Tryptophanyl-Glutamyl-Tyrosine => glutamate + tryptophan + tyrosine  (cytosol)
   MetaNetX MNXR163059

206. Hydrolysis of TrpGlyVal (MAR11179)
   2 H2O + Tryptophanyl-Glycyl-Valine => glycine + tryptophan + valine  (cytosol)
   MetaNetX MNXR163067

207. Hydrolysis of TrpHisMet (MAR11180)
   2 H2O + Tryptophanyl-Histidyl-Methionine => histidine + methionine + tryptophan  (cytosol)
   MetaNetX MNXR163069

208. Hydrolysis of TrpIleLys (MAR11181)
   2 H2O + Tryptophanyl-Isoleucyl-Lysine => isoleucine + lysine + tryptophan  (cytosol)
   MetaNetX MNXR163071

209. Hydrolysis of TrpIleTrp (MAR11182)
   2 H2O + Tryptophanyl-Isoleucyl-Tryptophan => isoleucine + 2 tryptophan  (cytosol)
   MetaNetX MNXR163073

210. Hydrolysis of TrpLeuVal (MAR11183)
   2 H2O + Tryptophanyl-Leucyl-Valine => leucine + tryptophan + valine  (cytosol)
   MetaNetX MNXR163075

211. Hydrolysis of TrpLys (MAR11184)
   H2O + Tryptophanyl-Lysine => lysine + tryptophan  (cytosol)
   MetaNetX MNXR163077

212. Hydrolysis of TrpMetArg (MAR11185)
   2 H2O + Tryptophanyl-Methionyl-Arginine => arginine + methionine + tryptophan  (cytosol)
   MetaNetX MNXR163079

213. Hydrolysis of TrpMetVal (MAR11186)
   2 H2O + Tryptophanyl-Methionyl-Valine => methionine + tryptophan + valine  (cytosol)
   MetaNetX MNXR163081

214. Hydrolysis of TrpPhe (MAR11187)
   H2O + Tryptophanyl-Phenylalanine => phenylalanine + tryptophan  (cytosol)
   MetaNetX MNXR163083

215. Hydrolysis of TrpProLeu (MAR11189)
   2 H2O + Tryptophanyl-Prolyl-Leucine => leucine + proline + tryptophan  (cytosol)
   MetaNetX MNXR163087

216. Hydrolysis of TrpProVal (MAR11190)
   2 H2O + Tryptophanyl-Prolyl-Valine => proline + tryptophan + valine  (cytosol)
   MetaNetX MNXR163089

217. Hydrolysis of TrpSerTyr (MAR11191)
   2 H2O + Tryptophanyl-Seryl-Tyrosine => serine + tryptophan + tyrosine  (cytosol)
   MetaNetX MNXR163093

218. Hydrolysis of TrpThrGlu (MAR11192)
   2 H2O + Tryptophanyl-Threonyl-Glutamate => glutamate + threonine + tryptophan  (cytosol)
   MetaNetX MNXR163095

219. Hydrolysis of TrpThrIle (MAR11193)
   2 H2O + Tryptophanyl-Threonyl-Isoleucine => isoleucine + threonine + tryptophan  (cytosol)
   MetaNetX MNXR163097

220. Hydrolysis of TrpThrTyr (MAR11194)
   2 H2O + Tryptophanyl-Threonyl-Tyrosine => threonine + tryptophan + tyrosine  (cytosol)
   MetaNetX MNXR163099

221. Hydrolysis of TrpTyrGln (MAR11195)
   2 H2O + Tryptophanyl-Tyrosyl-Glutamine => glutamine + tryptophan + tyrosine  (cytosol)
   MetaNetX MNXR163101

222. Hydrolysis of TrpTyrTyr (MAR11196)
   2 H2O + Tryptophanyl-Tyrosyl-Tyrosine => tryptophan + 2 tyrosine  (cytosol)
   MetaNetX MNXR163103

223. Hydrolysis of TrpValAsp (MAR11197)
   2 H2O + Tryptophanyl-Valyl-Aspartate => aspartate + tryptophan + valine  (cytosol)
   MetaNetX MNXR163105

224. Hydrolysis of TyrAla (MAR11198)
   H2O + Tyrosyl-Alanine => alanine + tyrosine  (cytosol)

225. Hydrolysis of TyrAlaPhe (MAR11199)
   2 H2O + Tyrosyl-Alaninyl-Phenylalanine => alanine + phenylalanine + tyrosine  (cytosol)
   MetaNetX MNXR163127

226. Hydrolysis of TyrArgGlu (MAR11200)
   2 H2O + Tyrosyl-Arginyl-Glutamate => arginine + glutamate + tyrosine  (cytosol)
   MetaNetX MNXR163131

227. Hydrolysis of TyrArgSer (MAR11201)
   2 H2O + Tyrosyl-Arginyl-Serine => arginine + serine + tyrosine  (cytosol)
   MetaNetX MNXR163133

228. Hydrolysis of TyrAspArg (MAR11202)
   2 H2O + Tyrosyl-Aspartyl-Arginine => arginine + aspartate + tyrosine  (cytosol)
   MetaNetX MNXR163135

229. Hydrolysis of TyrCysGly (MAR11203)
   2 H2O + Tyrosyl-Cysteinyl-Glycine => cysteine + glycine + tyrosine  (cytosol)
   MetaNetX MNXR163138

230. Hydrolysis of TyrCysThr (MAR11204)
   2 H2O + Tyrosyl-Cysteinyl-Threonine => cysteine + threonine + tyrosine  (cytosol)
   MetaNetX MNXR163140

231. Hydrolysis of TyrGlu (MAR11205)
   H2O + Tyrosyl-Glutamate => glutamate + tyrosine  (cytosol)
   MetaNetX MNXR163142

232. Hydrolysis of TyrLeuArg (MAR11206)
   2 H2O + Tyrosyl-Leucyl-Arginine => arginine + leucine + tyrosine  (cytosol)
   MetaNetX MNXR163144

233. Hydrolysis of TyrPheTyr (MAR11207)
   2 H2O + Tyrosyl-Phenylalanyl-Tyrosine => phenylalanine + 2 tyrosine  (cytosol)
   MetaNetX MNXR163147

234. Hydrolysis of TyrThr (MAR11208)
   H2O + Tyrosyl-Threonine => threonine + tyrosine  (cytosol)
   MetaNetX MNXR163149

235. Hydrolysis of TyrTrpPhe (MAR11209)
   2 H2O + Tyrosyl-Tryptophanyl-Phenylalanine => phenylalanine + tryptophan + tyrosine  (cytosol)
   MetaNetX MNXR163151

236. Hydrolysis of TyrTyr (MAR11210)
   H2O + Tyrosyl-Tyrosine => 2 tyrosine  (cytosol)
   MetaNetX MNXR163153

237. Hydrolysis of TyrValMet (MAR11211)
   2 H2O + Tyrosyl-Valyl-Methionine => methionine + tyrosine + valine  (cytosol)
   MetaNetX MNXR163155

238. Hydrolysis of ValArgGly (MAR11212)
   2 H2O + Valyl-Arginyl-Glycine => arginine + glycine + valine  (cytosol)
   MetaNetX MNXR163240

239. Hydrolysis of ValHisAsn (MAR11213)
   2 H2O + Valyl-Histidyl-Asparagine => asparagine + histidine + valine  (cytosol)
   MetaNetX MNXR163243

240. Hydrolysis of ValLeuPhe (MAR11214)
   2 H2O + Valyl-Leucyl-Phenylalanine => leucine + phenylalanine + valine  (cytosol)
   MetaNetX MNXR163245

241. Hydrolysis of ValLysTyr (MAR11215)
   2 H2O + Valyl-Lysyl-Tyrosine => lysine + tyrosine + valine  (cytosol)
   MetaNetX MNXR163247

242. Hydrolysis of ValPheArg (MAR11216)
   2 H2O + Valyl-Phenylalanyl-Arginine => arginine + phenylalanine + valine  (cytosol)
   MetaNetX MNXR163249

243. Hydrolysis of ValProTrp (MAR11217)
   2 H2O + Valyl-Prolyl-Tryptophan => proline + tryptophan + valine  (cytosol)
   MetaNetX MNXR163251

244. Hydrolysis of ValSerArg (MAR11218)
   2 H2O + Valyl-Seryl-Arginine => arginine + serine + valine  (cytosol)
   MetaNetX MNXR163253

245. Hydrolysis of ValTrpPhe (MAR11219)
   2 H2O + Valyl-Tryptophanyl-Phenylalanine => phenylalanine + tryptophan + valine  (cytosol)
   MetaNetX MNXR163255

246. Hydrolysis of ValTrpVal (MAR11220)
   2 H2O + Valyl-Tryptophanyl-Valine => tryptophan + 2 valine  (cytosol)
   MetaNetX MNXR163257

247. Hydrolysis of ValVal (MAR11221)
   H2O + Valyl-Valine => 2 valine  (cytosol)
   MetaNetX MNXR163259

248. Hydrolysis of TrpGlyAsp (MAR11222)
   2 H2O + Tryptophanyl-Glycyl-Aspartate => aspartate + glycine + tryptophan  (cytosol)
   MetaNetX MNXR163061

249. Hydrolysis of Glycylleucine (MAR11411), EC 3.4.13.-
   H2O + Glycylleucine => glycine + leucine  (cytosol)
   Genes: DPEP1 or CNDP2
   Evidence: PMID 4074331, 964683
   MetaNetX MNXR191113

250. Hydrolysis of Glycylphenylalanine (MAR11413)
   H2O + Glycyl-Phenylalanine => glycine + phenylalanine  (cytosol)
   MetaNetX MNXR152180
   Note: most probable reaction. added during gap filling.

251. Hydrolysis of Prolylglycine (MAR11414), EC 3.4.13.9
   H2O + Glycylproline => glycine + proline  (cytosol)
   Genes: PEPD
   Evidence: PMID 14580160, 2317925, 18340504, 5817414
   MetaNetX MNXR100360

Genes: CNDP2, CNDP1, TPP1, LAP3, PEPD, DPEP1